Relations between molecules in a Homo sapiens pathway from KEGG.
These relations were computed from reaction records, so a cited paper may support only one of the underlying steps.

- ACAA2 catalyses a step that precedes the step catalysed by ACADSB [PMID 1047780, 2565344, 3035565, 7698750, 7923814, 8276399 and 12 more]; ACAT1 [PMID 676035, 3709573, 4721607, 7649996, 7775433, 7923814 and 14 more]; ACOT2 [PMID 7649996, 7775433, 7923814, 9153233, 9469587, 9568246 and 16 more]; ACSL4 [PMID 7649996, 7775433, 7923814, 8584017, 9469587, 9568246 and 11 more]; BAAT, PPT1; MECR [PMID 4452359, 6137188, 7567999, 7834997, 8962082, 11750882].
- ACADSB catalyses a step that precedes the step catalysed by ACAA2 [PMID 1047780, 7923814, 8973539, 9469587, 9568246, 9819701 and 5 more]; ACAT1, MECR; ECHS1 [PMID 1047780, 1730577, 1912723, 1988037, 2112956, 2565344 and 21 more].
- ACAT1 catalyses a step that precedes the step catalysed by ACAA2 [PMID 676035, 3597357, 3709573, 4062874, 4721607, 7649996 and 17 more]; ACADSB [PMID 676035, 2565344, 3035565, 7698750, 8276399, 12359132 and 2 more]; ACOT2 [PMID 676035, 9153233, 10092594, 10578051, 10817395, 10944470 and 5 more]; ACSL4 [PMID 676035, 8584017, 9784915, 10479480, 10675551, 11707336]; BAAT, PPT1.
- ACOT2 catalyses a step that precedes the step catalysed by ACAA2 [PMID 3597357, 4062874, 7649996, 7775433, 7923814, 9153233 and 22 more]; ACAT1 [PMID 676035, 3709573, 5725512, 9153233, 10092594, 10578051 and 13 more]; ACSL4 [PMID 9153233, 9784915, 10092594, 10479480, 10578051, 10675551 and 10 more]; BAAT [PMID 9153233, 10092594, 10578051, 10817395, 10884298, 10944470 and 6 more].
- ACSL4 catalyses a step that precedes the step catalysed by ACAA2 [PMID 7649996, 7775433, 7923814, 8584017, 9469587, 9568246 and 13 more]; ACAT1 [PMID 676035, 8584017, 9784915, 10479480, 10675551, 11707336]; ACOT2 [PMID 9153233, 9784915, 10092594, 10479480, 10578051, 10675551 and 8 more]; BAAT [PMID 9153233, 9784915, 10092594, 10479480, 10578051, 10675551 and 13 more]; PPT1.
- BAAT catalyses a step that precedes the step catalysed by ACAA2 [PMID 18371312]; ACAT1 [PMID 5725512, 17371050]; ACOT2, PPT1; ACSL4 [PMID 2037576, 8034703, 9153233, 9784915, 10092594, 10479480 and 21 more].
- ECHS1 catalyses a step that precedes the step catalysed by ACADSB [PMID 1047780, 2565344, 3035565, 7698750, 7923814, 8276399 and 12 more]; MECR [PMID 4452359, 6137188, 7567999, 7834997, 8962082, 11750882].
- MECR catalyses a step that precedes the step catalysed by ACAA2, ECHS1 [PMID 4452359, 6137188, 7567999, 7834997, 8962082, 11750882]; ACADSB.
- PPT1 catalyses a step that precedes the step catalysed by ACAA2, ACAT1, ACSL4, BAAT.
- Each of trans-dec-2-enoyl-CoA, trans-oct-2-enoyl-CoA is consumed under control of ECHS1 [PMID 13295248].
- coenzyme A is consumed under control of ACAA2, ACAT1, ACOT2, ACSL4, BAAT, PPT1.
- Each of acetyl-CoA, butyryl-CoA, 3-oxohexanoyl-CoA is consumed under control of ACAA2, ACAT1.
- Each of trans-dodec-2-enoyl-CoA, (S)-3-hydroxypalmitoyl-CoA, (S)-3-hydroxytetradecanoyl-CoA, (S)-3-hydroxylauroyl-CoA, trans-tetradec-2-enoyl-CoA, (S)-3-hydroxyhexanoyl-CoA, (S)-3-hydroxydecanoyl-CoA, (S)-3-hydroxyoctanoyl-CoA, (E)-hexadec-2-enoyl-CoA is consumed under control of ECHS1.
- palmitoyl-CoA is consumed under control of ACOT2, ACSL4, BAAT, PPT1.
- Each of octanoyl-CoA, 3-oxolauroyl-CoA, 3-oxooctanoyl-CoA, decanoyl-CoA, 3-oxodecanoyl-CoA is consumed under control of ACAA2.
- hexadecanoic acid is consumed under control of ACOT2, BAAT, PPT1; ACSL4 [PMID 28193492].
- hexanoyl-CoA is consumed under control of ACAA2, ACADSB, MECR.
- trans-hex-2-enoyl-CoA is consumed under control of ACADSB, MECR; ECHS1 [PMID 20195903, 20490924].
- trans-dec-2-enoyl-CoA is used to produce (S)-3-hydroxydecanoyl-CoA [PMID 13295248].
- coenzyme A is used to produce acetyl-CoA, butyryl-CoA, decanoyl-CoA, hexanoyl-CoA, octanoyl-CoA, palmitoyl-CoA.
- acetyl-CoA is used to produce 3-oxodecanoyl-CoA, 3-oxohexanoyl-CoA, 3-oxolauroyl-CoA, 3-oxooctanoyl-CoA, coenzyme A.
- trans-dodec-2-enoyl-CoA is used to produce (S)-3-hydroxylauroyl-CoA.
- butyryl-CoA is used to produce 3-oxohexanoyl-CoA, coenzyme A.
- palmitoyl-CoA is used to produce coenzyme A, hexadecanoic acid.
- octanoyl-CoA is used to produce 3-oxodecanoyl-CoA, coenzyme A.
- hexadecanoic acid is used to produce palmitoyl-CoA.
- (S)-3-hydroxypalmitoyl-CoA is used to produce (E)-hexadec-2-enoyl-CoA.
- (S)-3-hydroxytetradecanoyl-CoA is used to produce trans-tetradec-2-enoyl-CoA.
- trans-oct-2-enoyl-CoA is used to produce (S)-3-hydroxyoctanoyl-CoA [PMID 8012501, 8188243, 13295248].
- hexanoyl-CoA is used to produce 3-oxooctanoyl-CoA, coenzyme A; trans-hex-2-enoyl-CoA [PMID 1774065, 3597357, 6240978, 7876265, 12654921, 17603022].
- 3-oxohexanoyl-CoA is used to produce acetyl-CoA, butyryl-CoA.
- (S)-3-hydroxylauroyl-CoA is used to produce trans-dodec-2-enoyl-CoA.
- trans-tetradec-2-enoyl-CoA is used to produce (S)-3-hydroxytetradecanoyl-CoA [PMID 1550553].
- 3-oxolauroyl-CoA is used to produce acetyl-CoA; decanoyl-CoA [PMID 1550553].
- 3-oxooctanoyl-CoA is used to produce acetyl-CoA; hexanoyl-CoA [PMID 1121274, 1679347, 3194209, 6378901, 8241273].
- (S)-3-hydroxyhexanoyl-CoA is used to produce trans-hex-2-enoyl-CoA.
- (S)-3-hydroxydecanoyl-CoA is used to produce trans-dec-2-enoyl-CoA.
- decanoyl-CoA is used to produce 3-oxolauroyl-CoA, coenzyme A.
- 3-oxodecanoyl-CoA is used to produce acetyl-CoA; octanoyl-CoA [PMID 1550553].
- (S)-3-hydroxyoctanoyl-CoA is used to produce trans-oct-2-enoyl-CoA.
- trans-hex-2-enoyl-CoA is used to produce hexanoyl-CoA [PMID 12654921]; (S)-3-hydroxyhexanoyl-CoA [PMID 8012501, 8188243].
- (E)-hexadec-2-enoyl-CoA is used to produce (S)-3-hydroxypalmitoyl-CoA.
- ACAA2 controls production of 3-oxodecanoyl-CoA, 3-oxohexanoyl-CoA, 3-oxolauroyl-CoA, 3-oxooctanoyl-CoA, acetyl-CoA, butyryl-CoA, coenzyme A, decanoyl-CoA, hexanoyl-CoA, octanoyl-CoA.
- Each of ACADSB, MECR controls production of hexanoyl-CoA, trans-hex-2-enoyl-CoA.
- ACAT1 controls production of 3-oxohexanoyl-CoA, acetyl-CoA, butyryl-CoA, coenzyme A.
- ACOT2 controls production of coenzyme A, palmitoyl-CoA; hexadecanoic acid [PMID 10092594].
- Each of ACSL4, BAAT, PPT1 controls production of coenzyme A, hexadecanoic acid, palmitoyl-CoA.
- ECHS1 controls production of (E)-hexadec-2-enoyl-CoA, (S)-3-hydroxypalmitoyl-CoA, (S)-3-hydroxytetradecanoyl-CoA, trans-dec-2-enoyl-CoA, trans-dodec-2-enoyl-CoA, trans-hex-2-enoyl-CoA, trans-oct-2-enoyl-CoA, trans-tetradec-2-enoyl-CoA; (S)-3-hydroxylauroyl-CoA [PMID 1730577, 13295248]; (S)-3-hydroxyhexanoyl-CoA, (S)-3-hydroxyoctanoyl-CoA [PMID 13295248]; (S)-3-hydroxydecanoyl-CoA [PMID 1730577, 1912723, 7318031, 13295248].
- coenzyme A reacts with 3-oxodecanoyl-CoA, 3-oxohexanoyl-CoA, 3-oxolauroyl-CoA, 3-oxooctanoyl-CoA, hexadecanoic acid.
- acetyl-CoA reacts with butyryl-CoA, decanoyl-CoA, hexanoyl-CoA, octanoyl-CoA.

Genes (9): ACAA2, ACADSB, ACAT1, ACOT2, ACSL4, BAAT, ECHS1, MECR, PPT1
Small molecules (24): (E)-hexadec-2-enoyl-CoA; (S)-3-hydroxydecanoyl-CoA; (S)-3-hydroxyhexanoyl-CoA; (S)-3-hydroxylauroyl-CoA; (S)-3-hydroxyoctanoyl-CoA; (S)-3-hydroxypalmitoyl-CoA; (S)-3-hydroxytetradecanoyl-CoA; 3-oxodecanoyl-CoA; 3-oxohexanoyl-CoA; 3-oxolauroyl-CoA; 3-oxooctanoyl-CoA; acetyl-CoA; butyryl-CoA; coenzyme A; decanoyl-CoA; hexadecanoic acid; hexanoyl-CoA; octanoyl-CoA; palmitoyl-CoA; trans-dec-2-enoyl-CoA; trans-dodec-2-enoyl-CoA; trans-hex-2-enoyl-CoA; trans-oct-2-enoyl-CoA; trans-tetradec-2-enoyl-CoA

Pathway: Fatty acid elongation
Linked maps: Citrate cycle (TCA cycle); Fatty acid degradation